Relations of Homo sapiens LHFPL5 in Comparative Toxicogenomics Database, through Pathway Commons

LHFPL5 is affected by N(alpha)-methyl-L-tryptophan [PMID 31054353]; aflatoxin B1 [PMID 30157460]; benzo[a]pyrene [PMID 27901495]; folic acid [PMID 21867686]; fulvestrant [PMID 31601247]; hydralazine [PMID 17183730]; sodium arsenite [PMID 34032870]; valproic acid [PMID 17183730].